Novel approaches of targeting signaling pathways in leukemia
Multifaceted roles of GSK-3 and Wnt/β-catenin in hematopoiesis and leukemogenesis: opportunities for therapeutic intervention. J A McCubrey, et al. Leukemia. 2014 Jan;28(1):15-33. PMC3887408, Figure 5

Novel approaches of targeting signaling pathways in leukemia. (a) Effects of indomethacin on CML-LSC. β-Catenin is essential in CMC LSCs that are resistant to imatinib, and treatment with indomethacin inhibits β-catenin and sensitizes the CML LSCs to imatinib. In contrast, in bulk CML β-catenin in not essential and cells are addicted to BCR-ABL and sensitive to BCR-ABL inhibitor imatinib. (b) Recently, it has been discovered that the activity of SIRT1, a NAD-dependent deacetylase, is increased in CML LSCs that are resistant to imatinib, whereas decreased levels are detected in bulk CMCs that are sensitive to imatinib. Also it has been shown that upon treatment of CML-LSC with Tenovin-6, a small-molecule activator of p53, p53 was acetylated and there was increased p53 activity and the CML LSCs became sensitive to imatinib. (c) The CaMKII pathway has been shown to be important in the regulation of β-catenin in imatinib-resistant CML LSCs. Treatment of CML LSCs with the natural product berbamine resulted in CaMKII and β-catenin inhibition and death of the CML LSCs. (d) Berbamine is also effective in inhibiting the growth of bulk CMLs containing the T315I-BCR-ABL mutation in part by inhibiting CaMKII, NF-κB, β-catenin and STAT signaling pathways. (e) The combination of BCR-ABL and GSK-3 inhibitors has been shown to induce a pro-differentiation/apoptotic pathway in CML LSCs. (f) Indomethacin is also effective in inhibiting AML LICs and AML LSCs that are c-Kit high and dependent on β-catenin signaling. This figure is included to provide the reader some of the novel approaches to successfully target CML LSCs and AML LICs and the importance of β-catenin in the survival of both CML LSCs and AML LICs.

Possible Homo sapiens genes, matched automatically to the figure's text: SIRT1, CTNNB1, CCND1, MTOR, ATF5, STAT3
